4-sulfomuconolactone sulfohydrolase
KEGG reaction R05420

Equation
4-Sulfolactone + H2O <=> HSO3- + 2-Maleylacetate + H+

Compounds
H2O (C00001, H2O)
H+ (C00080, H)
2-Maleylacetate (C02222, C6H6O5)
4-Sulfolactone (C06676, C6H6O7S)
HSO3- (C11481, HSO3)

Substrate-product pairs
2-Maleylacetate / 4-Sulfolactone (RC01373)

Pathways
Aminobenzoate degradation (map00627)
Microbial metabolism in diverse environments (map01120)

Enzymes
4-sulfomuconolactone hydrolase (EC 3.1.1.92)

Orthologs
4-sulfomuconolactone hydrolase (K20990)

Comment
sulfolactone hydrolase

Cross-references
RHEA: 33714
